Curated lipid reactions of one Mus musculus enzyme (SwissLipids):

1. O2 + (24S)-24-hydroxycholesterol + reduced-[NADPH--hemoprotein reductase] => H2O + (24S)-7alpha-dihydroxycholesterol + H+ + oxidized-[NADPH--hemoprotein reductase] (RHEA:46125)

Together, these records describe Cyp39a1 (24-hydroxycholesterol 7-alpha-hydroxylase, Q9JKJ9), Mus musculus.